Organism: Escherichia coli O8 (strain IAI1)

Member: Ureidoglycolate lyase, gene allA (ECIAI1_0508), UniProt B7M4K9, EC 4.3.2.3
  (S)-ureidoglycolate = urea + glyoxylate [RHEA:11304]
  Cofactors: Ni(2+)
  Function: Catalyzes the catabolism of the allantoin degradation intermediate (S)-ureidoglycolate, generating urea and glyoxylate. Involved in the anaerobic utilization of allantoin as sole nitrogen source. Reinforces the induction of genes involved in the degradation of allantoin and glyoxylate by producing glyoxylate.
  Evidence for the pathway: by sequence model

Sub-pathway: allantoate from (S)-allantoin
Step 1 of 1: Allantoinase, gene allB (ECIAI1_0514), UniProt B7M4L5, EC 3.5.2.5
  (S)-allantoin + H2O = allantoate + H(+) [RHEA:17029]
  Cofactors: Zn(2+)
  Evidence for the pathway: by sequence model

Pathway: (S)-allantoin degradation (nitrogen metabolism) in Escherichia coli O8 (strain IAI1).
